Organism: Homo sapiens
Cofactors: 4 Manganese
EC: 1.15.1.1
Copies in the complex: 4

## Function
Destroys superoxide anion radicals which are normally produced within the cells and which are toxic to biological systems.

## Reactions catalysed
2 Superoxide + 2 Hydrogen Ion => Oxygen + Hydrogen peroxide

Enzyme or complex: Superoxide dismutase [Mn], mitochondrial (SOD2, UniProt P04179)